Organism: Homo sapiens

Regulation collected from pathway and interaction resources:
- MAP3K5 (Mitogen-activated protein kinase kinase kinase 5) acts on [this gene product] [HPRD, PhosphoPoint; PMID 11278289, 12077134]
- Signalling regulators without a cited paper, each activates [this gene product]: MAP3K1 [PhosphoPoint, Wang]; MYB [Wang]
- ETS1 (Protein C-ets-1) induces transcription of [this gene product] [ExTRI, NTNU.Curated; PMID 12907668]
- MYB (Transcriptional activator Myb) induces transcription of [this gene product] [DoRothEA-A, RegNetwork, SIGNOR, TRED, TRRUST, DoRothEA confidence A; PMID 14576818]
- Small molecules without a cited paper, each acts on [this gene product]: 126941, 13342, 135398738, 148124, 2478, 2708, 31703, 36314, 36462, 5460769, 5865, 60838 [CancerDrugsDB]
- Binding partners, no direction known: [this gene product] [HINT, HPRD; PMID 16548513, 3419925, 35408962, 9930979, 1530570]; GSTM2 [BioGRID, HINT, HPRD; PMID 12192076, 33961781, 6500576]

Intercellular roles and location: intracellular

Target: GSTM1
Identifier: P09488
Protein name: Glutathione S-transferase Mu 1